Pathway figure: Schematics for the putative biosynthetic pathway of diterpene alkaloids in Aconitum japonicum and the tissue-wise expression for the assigned candidate genes to the biosynthesis pathways
Paper: Multi-omics analysis reveals tissue-specific biosynthesis and accumulation of diterpene alkaloids in Aconitum japonicum. Megha Rai, et al. J Nat Med. 2025 Mar 20;79(3). PMC12058934, F5
Candidate Homo sapiens genes, from OCR of the figure and alias matching: PMVK, MVK, HMGA1, SERPINA3, GGPS1, CAPNS1, CRPPA, CTSL, NLN

Caption: Schematics for the putative biosynthetic pathway of diterpene alkaloids in Aconitum japonicum and the tissue-wise expression for the assigned candidate genes to the biosynthesis pathways. Abbreviations: MVA pathway (mevalonate pathway), MEP pathway (methylerythritol pathway), LF (leaf), MR (mother root), DR (daughter root), RT (rootlet), AACT (acetoacetyl-CoA thiolase), HMGR (3-hydroxy-3-methylglutaryl-CoA reductase), HMGS (3-hydroxy-3-methylglutaryl-CoA synthase), MVK (mevalonate kinase), PMK (phosphomevalonate kinase), MVDD (mevalonate diphosphate decarboxylase), DXS (1-deoxy-d-xylulose 5-phosphate synthase), DXR (1-deoxy-d-xylulose 5-phosphate reductoisomerase), ISPD (2-C-methyl-d-erythritol 4-phosphate cytidylyltransferase), ISPE (4-(cytidine-5′-diphospho)-2-C-methyl-d-erythritol kinase), ISPF (2-C-methyl-d-erythritol 2,4-cyclodiphosphate synthase), ISPG ((E)-4-hydroxy-3-methylbut-2-enyl diphosphate synthase), ISPH ((E)-4-hydroxy-3-methylbut-2-enyl diphosphate reductase), IPPI (isopentenyl diphosphate isomerase), GGPPS (geranylgeranyl pyrophosphate synthase), CDPS (ent-copalyl diphosphate synthase), and KS (kaurene synthase)
